Reaction: N-acetyl-D-muramate [side 1] = N-acetyl-D-muramate [side 2]
Mass and charge balanced. Transport between compartments.
Compounds:
- N-acetyl-D-muramate (MNXM732758; chebi:28881), C11H18NO8, charge -1, SMILES CC(=O)N[C@H]1C(O)O[C@H](CO)[C@@H](O)[C@@H]1O[C@H](C)C(=O)[O-]

The same reaction in each source database:
- ModelSEED: N-Acetylmuramate [inside] = N-Acetylmuramate [outside]
- ModelSEED: N-Acetylmuramate [outside] = N-Acetylmuramate [inside]

Names: N-acetylmuramate transport via diffusion (extracellular to periplasm); ACMUMtex; N-acetylmuramate transport via diffusion; TRANS-RXNAVI-26433.ce.brachyexp.NACMUR_NACMUR

Source identifiers: ModelSEED rxn08049, ModelSEED rxn29483
MetaNetX MNXR152780
